3-Methyl-19-nor-17alpha-pregna-1,3,5(10)-trien-17-ol
KEGG compound C15117

[Properties]
- Formula: C21H30O
- Exact mass: 298.2297
- Mol weight: 298.4623

[Cross-references]
- PubChem: 17396114
- ChEBI: 79636
- NIKKAJI: J2.793.047F
